GRK4 (Homo sapiens): relations recorded in PhosphoSitePlus

GRK4 controls phosphorylation of BDKRB2 [PMID 11517230, 22617229, 23911959, 24670416, 24719451, 27251275].